Curated chemical-gene interactions, Comparative Toxicogenomics Database (part 10 of 12)
Organism: Mus musculus

- the compound inhibits the reaction [[Paraquat affects glutathione metabolic process] which results in decreased abundance of Glutathione], in Lung (PMID 28090784)
- the compound affects the reaction [Lead affects glutathione peroxidase activity], in Liver (PMID 23424868)
- the compound affects the reaction [Lead affects glutathione peroxidase activity], in Kidney (PMID 23424868)
- [the compound co-treated with Tetracyclines] inhibits the reaction [Paraquat results in decreased glutathione peroxidase activity], in Brain (PMID 28090784)
- [the compound co-treated with Tetracyclines] inhibits the reaction [Paraquat results in decreased glutathione peroxidase activity], in Liver (PMID 28090784)
- [the compound co-treated with Tetracyclines] inhibits the reaction [Paraquat results in decreased glutathione peroxidase activity], in Lung (PMID 28090784)
- the compound inhibits the reaction [Cisplatin results in decreased glutathione peroxidase activity], in Testis (PMID 28606469)
- the compound inhibits the reaction [Paraquat results in decreased glutathione peroxidase activity], in Liver (PMID 28090784)
- the compound inhibits the reaction [Paraquat results in decreased glutathione peroxidase activity], in Lung (PMID 28090784)
- the compound inhibits the reaction [Smoke analog results in decreased glutathione peroxidase activity], in Lung (PMID 24957013)
- [Curcumin co-treated with the compound] inhibits the reaction [Benzo(a)pyrene results in decreased glutathione transferase activity], in Lung (PMID 25632966)
- the compound inhibits the reaction [Cisplatin results in increased glutathione transferase activity], in Testis (PMID 28606469)
- the compound inhibits the reaction [ZMPSTE24 gene mutant form results in decreased hematopoietic stem cell differentiation], in Bone Marrow, Stromal Cells (PMID 23217256)
- the compound inhibits the reaction [[[sodium arsenate results in increased abundance of Arsenic] which affects hemoglobin metabolic process] which results in increased abundance of Glycated Hemoglobin], in Blood (PMID 37759824)
- the compound inhibits the reaction [DMD gene mutant form results in increased histone H3-K14 acetylation], in Heart (PMID 23297412)
- MIR137 mRNA affects the reaction [the compound results in decreased histone H3-K27 trimethylation], in Brain, Cell Line, Tumor (PMID 25505154)
- the compound results in decreased histone H3-K27 trimethylation, in Brain, Cell Line, Tumor (PMID 25505154)
- the compound inhibits the reaction [DMD gene mutant form results in increased histone H3-K9 acetylation], in Heart (PMID 23297412)
- the compound inhibits the reaction [Lipopolysaccharides results in increased hydrogen peroxide biosynthetic process], in Lung (PMID 23921197)
- [Glucaric Acid co-treated with the compound] inhibits the reaction [[Tetradecanoylphorbol Acetate co-treated with 9,10-Dimethyl-1,2-benzanthracene] affects inflammatory response], in Skin (PMID 23835587)
- [Hyaluronic Acid co-treated with the compound] inhibits the reaction [Lipopolysaccharides affects inflammatory response], in Chondrocytes, Cells, Cultured (PMID 23595953)
- the compound inhibits the reaction [[Tetradecanoylphorbol Acetate co-treated with 9,10-Dimethyl-1,2-benzanthracene] affects inflammatory response], in Skin (PMID 23835587)
- the compound inhibits the reaction [[[OVAL protein results in increased inflammatory response to antigenic stimulus] which results in increased leukocyte migration involved in inflammatory response] which results in increased positive regulation of eosinophil extravasation], in Lung, Eosinophils (PMID 25739523)
- the compound inhibits the reaction [[OVAL protein results in increased inflammatory response to antigenic stimulus] which results in increased positive regulation of mucus secretion], in Lung (PMID 26549244)
- the compound results in decreased inflammatory response to antigenic stimulus, in Maxillary Sinus (PMID 23751068)
- the compound inhibits the reaction [Pyruvaldehyde results in decreased inner cell mass cell proliferation], in Blastocyst Inner Cell Mass (PMID 21793156)
- the compound affects insulin metabolic process, in Plasma (PMID 24812660)
- [the compound results in increased expression of [PPARG protein co-treated with PDX1 protein]] which affects insulin metabolic process, in Pancreas (PMID 24036142)
- the compound results in decreased iron import into cell, in Hippocampus, Neurons, Cell Line, Transformed (PMID 36584933)
- the compound inhibits the reaction [Streptozocin results in decreased iron ion homeostasis], in Eye, Retina (PMID 39719253)
- SIRT1 protein inhibits the reaction [the compound inhibits the reaction [Streptozocin results in decreased iron ion homeostasis]], in Eye, Retina (PMID 39719253)
- the compound inhibits the reaction [Cisplatin results in increased lactate dehydrogenase activity], in Liver (PMID 28606469)
- the compound affects lactate metabolic process, in Brain, Cell Line, Tumor (PMID 23934760)
- the compound affects the reaction [Cisplatin results in increased L-aspartate:2-oxoglutarate aminotransferase activity], in Liver (PMID 28606469)
- the compound inhibits the reaction [lipopolysaccharide, Escherichia coli O111 B4 results in increased leukocyte chemotaxis involved in inflammatory response], in Adrenal Glands (PMID 27052214)
- the compound inhibits the reaction [[Aluminum Chloride results in increased leukocyte migration involved in inflammatory response] which results in increased macrophage migration], in Cerebral Cortex, Macrophages (PMID 34614429)
- the compound results in decreased leukocyte migration involved in inflammatory response, in Leg, Muscles (PMID 22795790)
- the compound results in increased leukocyte migration involved in inflammatory response, in Lung (PMID 24818579)
- the compound inhibits the reaction [INS1 protein results in increased lipid biosynthetic process], in Adipocytes, Cells, Cultured (PMID 27475863)
- [Curcumin co-treated with the compound] inhibits the reaction [Benzo(a)pyrene results in increased lipid catabolic process], in Lung (PMID 25632966)
- [the compound co-treated with Tetracyclines] inhibits the reaction [[Paraquat affects lipid catabolic process] which results in increased abundance of Malondialdehyde], in Brain (PMID 28090784)
- [the compound co-treated with Tetracyclines] inhibits the reaction [[Paraquat affects lipid catabolic process] which results in increased abundance of Malondialdehyde], in Liver (PMID 28090784)
- [the compound co-treated with Tetracyclines] inhibits the reaction [[Paraquat affects lipid catabolic process] which results in increased abundance of Malondialdehyde], in Lung (PMID 28090784)
- the compound inhibits the reaction [[Acrolein affects lipid catabolic process] which results in increased abundance of Malondialdehyde], in Insulin-Secreting Cells, Cell Line (PMID 34813903)
- the compound inhibits the reaction [[Choline deficiency co-treated with Methionine deficiency] results in increased lipid catabolic process], in Liver, Cell Line (PMID 26498332)
- the compound inhibits the reaction [Cisplatin results in increased lipid catabolic process] (PMID 28606469)
- the compound inhibits the reaction [Dietary Fats results in increased lipid catabolic process], in Kidney (PMID 26423427)
- the compound inhibits the reaction [Dietary Fats results in increased lipid catabolic process], in Heart (PMID 27260466)
- the compound inhibits the reaction [lipopolysaccharide, Escherichia coli O111 B4 results in increased lipid catabolic process], in Lung (PMID 25234611)
- the compound inhibits the reaction [Lipopolysaccharides results in increased lipid catabolic process], in Lung (PMID 23921197)
- the compound inhibits the reaction [[Paraquat affects lipid catabolic process] which results in increased abundance of Malondialdehyde], in Brain (PMID 28090784)
- the compound inhibits the reaction [[Paraquat affects lipid catabolic process] which results in increased abundance of Malondialdehyde], in Liver (PMID 28090784)
- the compound inhibits the reaction [[Paraquat affects lipid catabolic process] which results in increased abundance of Malondialdehyde], in Lung (PMID 28090784)
- the compound inhibits the reaction [Paraquat results in increased lipid catabolic process], in Lung (PMID 26708779)
- the compound inhibits the reaction [[titanium dioxide results in increased lipid catabolic process] which results in increased abundance of Malondialdehyde], in Serum (PMID 31298478)
- the compound inhibits the reaction [[titanium dioxide results in increased lipid catabolic process] which results in increased abundance of Malondialdehyde], in Liver (PMID 31298478)
- the compound inhibits the reaction [Titanium results in increased lipid catabolic process], in Macrophages, Cell Line (PMID 26878849)
- the compound results in increased lipid catabolic process, in Adipocytes, Cells, Cultured (PMID 27475863)
- the compound affects lipid homeostasis, in Plasma (PMID 24812660)
- bafilomycin A1 inhibits the reaction [the compound inhibits the reaction [Streptozocin results in increased lipid oxidation]], in Heart (PMID 24889822)
- bafilomycin A1 inhibits the reaction [the compound inhibits the reaction [[Streptozocin results in increased lipid oxidation] which results in increased abundance of 8-epi-prostaglandin F2alpha]], in Heart (PMID 24889822)
- bafilomycin A1 inhibits the reaction [the compound inhibits the reaction [[Streptozocin results in increased lipid oxidation] which results in increased abundance of Malondialdehyde]], in Heart (PMID 24889822)
- [bisphenol A co-treated with the compound co-treated with Corn Oil] results in increased lipid oxidation, in Liver (PMID 36432690)
- [[bisphenol A co-treated with the compound co-treated with Corn Oil] results in increased lipid oxidation] which results in increased abundance of Malondialdehyde, in Liver (PMID 36432690)
- the compound inhibits the reaction [[Arginine results in increased lipid oxidation] which results in increased abundance of Malondialdehyde], in Pancreas (PMID 34423886)
- the compound inhibits the reaction [Ceruletide results in increased lipid oxidation], in Pancreas (PMID 34423886)
- the compound inhibits the reaction [[Ceruletide results in increased lipid oxidation] which results in increased abundance of Malondialdehyde], in Pancreas (PMID 34423886)
- the compound inhibits the reaction [Dietary Fats results in increased lipid oxidation], in Liver (PMID 30745416)
- the compound inhibits the reaction [[Dietary Fats results in increased lipid oxidation] which results in increased abundance of Lipid Peroxides], in Liver (PMID 30745416)
- the compound inhibits the reaction [Iron-Dextran Complex results in increased lipid oxidation], in Liver (PMID 34044072)
- the compound inhibits the reaction [[Iron-Dextran Complex results in increased lipid oxidation] which results in increased abundance of Malondialdehyde], in Liver (PMID 34044072)
- the compound inhibits the reaction [lipopolysaccharide, Escherichia coli O111 B4 results in increased lipid oxidation], in Adrenal Glands (PMID 27052214)
- the compound inhibits the reaction [[lipopolysaccharide, Escherichia coli O111 B4 results in increased lipid oxidation] which results in increased abundance of Malondialdehyde], in Adrenal Glands (PMID 27052214)
- the compound inhibits the reaction [[Methionine deficiency co-treated with Choline deficiency] results in increased lipid oxidation], in Liver (PMID 30745416)
- the compound inhibits the reaction [[[Methionine deficiency co-treated with Choline deficiency] results in increased lipid oxidation] which results in increased abundance of Lipid Peroxides], in Liver (PMID 30745416)
- the compound inhibits the reaction [[[sodium arsenate results in increased abundance of Arsenic] which results in increased lipid oxidation] which results in increased abundance of Malondialdehyde], in Serum (PMID 37759824)
- the compound inhibits the reaction [Streptozocin results in increased lipid oxidation], in Heart (PMID 24889822)
- the compound inhibits the reaction [[Streptozocin results in increased lipid oxidation] which results in increased abundance of 8-epi-prostaglandin F2alpha], in Heart (PMID 24889822)
- the compound inhibits the reaction [[Streptozocin results in increased lipid oxidation] which results in increased abundance of Malondialdehyde], in Heart (PMID 24889822)
- the compound results in decreased lipid oxidation, in Muscle, Skeletal (PMID 25952010)
- [the compound results in decreased lipid oxidation] which results in decreased abundance of Malondialdehyde, in Muscle, Skeletal (PMID 25952010)
- the compound results in increased lipid oxidation, in Adipose Tissue, White (PMID 25761413)
- the compound inhibits the reaction [Arsenic Trioxide results in decreased locomotion involved in locomotory behavior] (PMID 34050381)
- [the compound co-treated with Tetracyclines] inhibits the reaction [Paraquat results in decreased locomotory behavior] (PMID 28090784)
- the compound inhibits the reaction [Paraquat results in decreased locomotory behavior] (PMID 28090784)
- the compound inhibits the reaction [[Aluminum Chloride affects maintenance of blood-brain barrier] which results in decreased expression of CLDN1 protein], in Blood-Brain Barrier (PMID 34614429)
- the compound inhibits the reaction [[Aluminum Chloride affects maintenance of blood-brain barrier] which results in decreased expression of OCLN protein], in Blood-Brain Barrier (PMID 34614429)
- the compound inhibits the reaction [[Aluminum Chloride affects maintenance of blood-brain barrier] which results in decreased expression of TJP1 protein], in Blood-Brain Barrier (PMID 34614429)
- the compound inhibits the reaction [triptolide affects male gonad development], in Testis (PMID 29723566)
- the compound affects the reaction [alpha-MSH results in increased melanin biosynthetic process], in Melanocytes, Cell Line, Tumor (PMID 29486182)
- the compound results in increased membrane hyperpolarization, in Nose, Epithelium (PMID 25946147)
- the compound inhibits the reaction [Cadmium Chloride results in increased membrane lipid catabolic process], in Liver (PMID 16806632)
- the compound inhibits the reaction [Aluminum Chloride affects memory] (PMID 34614429)
- the compound inhibits the reaction [Arsenic Trioxide results in decreased memory] (PMID 34050381)
- dorsomorphin inhibits the reaction [the compound inhibits the reaction [Morphine results in increased microglial cell activation]], in Microglia, Cell Line (PMID 24756886)
- the compound inhibits the reaction [[Aluminum Chloride results in increased microglial cell activation] which results in increased expression of AIF1 protein], in Cerebral Cortex, Microglia (PMID 34614429)
- the compound inhibits the reaction [Morphine results in increased microglial cell activation], in Microglia, Cell Line (PMID 24756886)
- the compound inhibits the reaction [Rotenone results in increased microglial cell activation], in Microglia, Cell Line, Transformed (PMID 34391968)
- the compound inhibits the reaction [Cadmium results in decreased mitochondrial DNA replication], in Kidney Tubules, Cell Line, Transformed, Mitochondria (PMID 28286268)
- the compound results in increased mitochondrial DNA replication, in Sertoli Cells, Cell Line (PMID 29723566)
- the compound results in increased mitochondrial DNA replication, in Muscle Fibers, Skeletal, Cell Line (PMID 34216621)
- SIRT1 protein affects the reaction [the compound results in increased mitochondrial DNA replication], in Muscle Fibers, Skeletal, Cell Line (PMID 34216621)
- SIRT3 protein affects the reaction [the compound inhibits the reaction [Cadmium results in decreased mitochondrial DNA replication]], in Kidney Tubules, Cell Line, Transformed, Mitochondria (PMID 28286268)
- STK11 protein affects the reaction [the compound results in increased mitochondrial DNA replication], in Muscle Fibers, Skeletal, Cell Line (PMID 34216621)
- triptolide inhibits the reaction [the compound results in increased mitochondrial DNA replication], in Sertoli Cells, Cell Line (PMID 29723566)
- the compound inhibits the reaction [Benzo(a)pyrene results in decreased mitochondrial electron transport, cytochrome c to oxygen], in Pancreas, Mitochondria (PMID 30165701)
- the compound inhibits the reaction [Tetrachlorodibenzodioxin results in decreased mitochondrial electron transport, cytochrome c to oxygen], in Pancreas, Mitochondria (PMID 30165701)
- 6-chloro-2,3,4,9-tetrahydro-1H-carbazole-1-carboxamide inhibits the reaction [the compound inhibits the reaction [manganese chloride results in increased mitochondrial fragmentation involved in apoptotic process]], in Hippocampus, Mitochondria (PMID 34738708)
- the compound inhibits the reaction [manganese chloride results in increased mitochondrial fragmentation involved in apoptotic process], in Hippocampus, Mitochondria (PMID 34738708)
- [the compound co-treated with Tetracyclines] inhibits the reaction [Paraquat affects mitochondrial membrane organization], in Brain, Mitochondrial Membranes (PMID 28090784)
- the compound inhibits the reaction [Paraquat affects mitochondrial membrane organization], in Brain, Mitochondrial Membranes (PMID 28090784)
- NOS3 gene mutant form inhibits the reaction [the compound results in increased mitochondrion organization], in Liver (PMID 24041027)
- the compound inhibits the reaction [Acrolein results in decreased mitochondrion organization], in Insulin-Secreting Cells, Cell Line, Mitochondria (PMID 34813903)
- the compound results in increased mitochondrion organization, in Liver (PMID 24041027)
- the compound results in increased mitochondrion organization, in Hepatocytes, Cell Line (PMID 24041027)
- tin protoporphyrin IX inhibits the reaction [the compound results in increased mitochondrion organization], in Liver (PMID 24041027)
- tin protoporphyrin IX inhibits the reaction [the compound results in increased mitochondrion organization], in Hepatocytes, Cell Line (PMID 24041027)
- the compound results in increased muscle organ development, in Myoblasts, Cell Line (PMID 24330398)
- the compound results in decreased MyD88-dependent toll-like receptor 4 signaling pathway, in Lung (PMID 24818579)
- the compound promotes the reaction [enterotoxin B, staphylococcal results in increased myeloid leukocyte migration], in Lung, Myeloid Cells (PMID 22646800)
- [the compound co-treated with Tetracyclines] inhibits the reaction [Paraquat results in decreased NADH dehydrogenase (ubiquinone) activity], in Brain, Mitochondria (PMID 28090784)
- the compound inhibits the reaction [Paraquat results in decreased NADH dehydrogenase (ubiquinone) activity], in Brain, Mitochondria (PMID 28090784)
- the compound results in increased NADH oxidation, in Liver (PMID 24178296)
- dorsomorphin inhibits the reaction [the compound affects negative regulation of apoptotic process], in Myocytes, Cardiac, Cells, Cultured (PMID 24498880)
- KCNJ11 gene mutant form inhibits the reaction [the compound affects negative regulation of apoptotic process], in Myocytes, Cardiac, Cells, Cultured (PMID 24498880)
- the compound affects negative regulation of apoptotic process, in Macrophages, Cell Line (PMID 25116358)
- the compound affects negative regulation of apoptotic process, in Myocytes, Cardiac, Cells, Cultured (PMID 24498880)
- 6-chloro-2,3,4,9-tetrahydro-1H-carbazole-1-carboxamide inhibits the reaction [the compound inhibits the reaction [manganese chloride results in increased negative regulation of ATP biosynthetic process]], in Hippocampus (PMID 34738708)
- the compound inhibits the reaction [manganese chloride results in increased negative regulation of ATP biosynthetic process], in Hippocampus (PMID 34738708)
- the compound inhibits the reaction [Dietary Fats affects negative regulation of catalase activity], in Spleen (PMID 24812660)
- the compound inhibits the reaction [Isoflurane affects negative regulation of catalase activity], in Neurons, Cells, Cultured (PMID 23922164)
- the compound affects negative regulation of cell cycle, in 3T3-L1 Cells (PMID 23525482)
- the compound affects negative regulation of cell migration, in Muscle, Smooth, Vascular, Cells, Cultured (PMID 24659233)
- ESR2 protein affects the reaction [the compound affects negative regulation of cell population proliferation], in Myoblasts, Cells, Cultured (PMID 23526725)
- Fulvestrant inhibits the reaction [the compound affects negative regulation of cell population proliferation], in Myoblasts, Cell Line (PMID 23526725)
- the compound affects negative regulation of cell population proliferation, in Intestinal Mucosa, Epithelial Cells (PMID 24817032)
- the compound affects negative regulation of cell population proliferation, in Dentate Gyrus (PMID 23105098)
- the compound affects negative regulation of cell population proliferation, in Neural Stem Cells, Cell Line (PMID 23105098)
- the compound affects negative regulation of cell population proliferation, in Brain, Cell Line, Tumor (PMID 23934760)
- the compound affects negative regulation of cell population proliferation, in Myoblasts, Cell Line (PMID 23526725)
- the compound results in increased negative regulation of cell population proliferation, in Embryonal Carcinoma Stem Cells, Embryoid Bodies (PMID 29990529)
- the compound affects negative regulation of cellular senescence, in Hematopoietic Stem Cells (PMID 23124026)
- the compound affects negative regulation of chemokine (C-X-C motif) ligand 2 production, in Skin (PMID 23514766)
- the compound affects negative regulation of corticosterone secretion, in Serum (PMID 24125781)
- the compound inhibits the reaction [Benzo(a)pyrene results in increased negative regulation of cytochrome-c oxidase activity], in Pancreas, Mitochondria (PMID 30165701)
- the compound results in increased negative regulation of cytokine production involved in inflammatory response, in Spleen, Cells (PMID 23062010)
- the compound results in increased negative regulation of DNA replication, in Embryonal Carcinoma Stem Cells, Cell Line (PMID 29990529)
- the compound affects negative regulation of embryonic development, in Embryonic Structures, Cells, Cultured (PMID 23293221)
- the compound affects negative regulation of fat cell differentiation, in 3T3-L1 Cells (PMID 23525482)
- the compound affects negative regulation of filopodium assembly, in Muscle, Smooth, Vascular, Cells, Cultured (PMID 24659233)
- benzyloxycarbonylleucyl-leucyl-leucine aldehyde inhibits the reaction [the compound affects negative regulation of glucose import], in Lung, Cell Line, Tumor (PMID 24221993)
- Hydrogen Peroxide inhibits the reaction [the compound affects negative regulation of glucose import], in Lung, Cell Line, Tumor (PMID 24221993)
- linsidomine inhibits the reaction [the compound affects negative regulation of glucose import], in Lung, Cell Line, Tumor (PMID 24221993)
- the compound affects negative regulation of glucose import, in Lung, Cell Line, Tumor (PMID 24221993)
- the compound affects negative regulation of glucose import, in Lung (PMID 24221993)
- tert-Butylhydroperoxide inhibits the reaction [the compound affects negative regulation of glucose import], in Lung, Cell Line, Tumor (PMID 24221993)
- the compound inhibits the reaction [Streptozocin results in increased negative regulation of glutathione biosynthetic process], in Eye, Retina (PMID 39719253)
- SIRT1 protein promotes the reaction [the compound inhibits the reaction [Streptozocin results in increased negative regulation of glutathione biosynthetic process]], in Eye, Retina (PMID 39719253)
- the compound affects negative regulation of histamine secretion by mast cell, in Serum (PMID 23514766)
- the compound affects negative regulation of inflammatory response, in Intestinal Mucosa (PMID 24817032)
- the compound affects negative regulation of inflammatory response, in Spleen (PMID 24812660)
- the compound inhibits the reaction [3,4,3',4'-tetrachlorobiphenyl affects negative regulation of insulin receptor signaling pathway], in Adipose Tissue (PMID 24231106)
- the compound affects negative regulation of insulin secretion, in Plasma (PMID 24985011)
- the compound affects negative regulation of interleukin-13 production, in Lung (PMID 22986054)
- the compound affects negative regulation of interleukin-4 production, in Lung (PMID 22986054)
- the compound affects negative regulation of interleukin-5 production, in Lung (PMID 22986054)
- the compound affects negative regulation of interleukin-6 production (PMID 24817032)
- the compound affects negative regulation of interleukin-6 production, in Lung (PMID 24818579)
- the compound affects negative regulation of lamellipodium assembly, in Muscle, Smooth, Vascular, Cells, Cultured (PMID 24659233)
- the compound affects negative regulation of lipid biosynthetic process, in Liver (PMID 24985011)
- the compound inhibits the reaction [manganese chloride results in increased negative regulation of locomotion involved in locomotory behavior] (PMID 34738708)
- the compound affects negative regulation of MAPK cascade, in 3T3-L1 Cells (PMID 23525482)
- the compound affects negative regulation of mast cell degranulation, in Skin, Mast Cells (PMID 23514766)
- Acetylcysteine inhibits the reaction [the compound results in increased negative regulation of mitochondrial membrane potential], in Brain, Neural Stem Cells, Cell Line, Tumor (PMID 37482209)
- the compound inhibits the reaction [manganese chloride results in increased negative regulation of mitochondrial membrane potential], in Hippocampus, Mitochondria (PMID 34738708)
- the compound results in increased negative regulation of mitochondrial membrane potential, in Brain, Neural Stem Cells, Cell Line, Tumor (PMID 37482209)
- 6-chloro-2,3,4,9-tetrahydro-1H-carbazole-1-carboxamide inhibits the reaction [the compound inhibits the reaction [manganese chloride results in increased negative regulation of mitochondrion organization]], in Hippocampus, Mitochondria (PMID 34738708)
- the compound inhibits the reaction [manganese chloride results in increased negative regulation of mitochondrion organization], in Hippocampus, Mitochondria (PMID 34738708)
- the compound results in increased negative regulation of mitotic cell cycle, in 3T3-L1 Cells (PMID 22137261)
- the compound affects negative regulation of monocyte chemotactic protein-1 production, in Skin (PMID 23514766)
- the compound affects negative regulation of neurogenesis, in Hippocampus (PMID 23105098)
- the compound affects negative regulation of NF-kappaB transcription factor activity, in Intestines (PMID 23735732)
- pyrrolidine dithiocarbamic acid promotes the reaction [the compound affects negative regulation of nitric oxide biosynthetic process], in Intestines (PMID 23735732)
- the compound affects negative regulation of nitric oxide biosynthetic process, in Intestines (PMID 23735732)
- S-methylisothiopseudouronium promotes the reaction [the compound affects negative regulation of nitric oxide biosynthetic process], in Intestines (PMID 23735732)
- the compound affects negative regulation of phosphatidylinositol 3-kinase signaling (PMID 22986054)
- the compound affects negative regulation of phospholipase C activity, in Skin (PMID 23514766)
- the compound affects negative regulation of protein kinase B signaling, in Lung, Cell Line, Tumor (PMID 24221993)
- the compound affects negative regulation of protein kinase B signaling (PMID 22986054)
- the compound affects negative regulation of protein kinase B signaling, in 3T3-L1 Cells (PMID 23525482)
- the compound inhibits the reaction [Isoflurane affects negative regulation of protein kinase B signaling], in Neurons, Cells, Cultured (PMID 23922164)
- the compound affects negative regulation of protein tyrosine kinase activity, in Skin (PMID 23514766)
- the compound affects negative regulation of reactive oxygen species metabolic process, in Macrophages, Cell Line (PMID 25116358)
- the compound affects negative regulation of reactive oxygen species metabolic process, in Lung, Cell Line, Tumor (PMID 24221993)
- the compound affects negative regulation of response to oxidative stress, in Lung (PMID 22986054)
- the compound affects negative regulation of response to oxidative stress, in Brain, Microvessels, Endothelial Cells, Cell Line (PMID 23731528)
- the compound inhibits the reaction [Arginine results in increased negative regulation of superoxide dismutase activity], in Pancreas (PMID 34423886)
- the compound inhibits the reaction [Ceruletide results in increased negative regulation of superoxide dismutase activity], in Pancreas (PMID 34423886)
- the compound inhibits the reaction [Iron-Dextran Complex results in increased negative regulation of superoxide dismutase activity], in Liver (PMID 34044072)
- the compound inhibits the reaction [Isoflurane affects negative regulation of superoxide dismutase activity], in Neurons, Cells, Cultured (PMID 23922164)
- the compound affects negative regulation of tumor necrosis factor production (PMID 24817032)
- the compound inhibits the reaction [methylmercuric chloride results in decreased neuron projection development], in Cerebral Cortex, Neurons, Cells, Cultured (PMID 30075218)
- the compound inhibits the reaction [Cisplatin results in increased nitric oxide biosynthetic process] (PMID 28606469)

Compound: Resveratrol (MeSH D000077185)
